PFDN6
Type: protein
Organism: Homo sapiens
Identifier: O15212
Protein name: Prefoldin subunit 6

Targets:
PFDN6 is a component of Prefoldin co-chaperone (complex). PMID 32699605
PFDN6 is a component of URI1 prefoldin co-chaperone (complex). PMID 30484151